Scheme showing the localization of CTL1, the metabolic pathway of choline and the mechanism of the choline uptake inhibitor hemicolinium-3 (HC-3) in human OSCC cells
Choline transporter-like protein 1 in tongue squamous cell carcinoma: implications for cell proliferation and differentiation. Nao Hashimoto, et al. Sci Rep. 2025;15(NA). PMC12397295, F7

Scheme showing the localization of CTL1, the metabolic pathway of choline and the mechanism of the choline uptake inhibitor hemicolinium-3 (HC-3) in human OSCC cells. Proteins are biosynthesized in the rough ER and Golgi apparatus in the cell and transported to other organelles and the plasma membrane via vesicular transport, membrane contact, and other pathways. In contrast, the synthesis and transport of CTL1 increases in cancer cells with active cell division and cell proliferation, suggesting that the Kennedy pathway, which synthesizes large amounts of intracellular choline into PtdCho and sphingomyelin, which are components of the cell membrane, is promoted. Furthermore, choline needs to pass through the mitochondria in order to produce betaine. Adenosine diphosphate, ADP ; adenosine triphosphate, ATP ; choline kinase α, CKα ; choline kinase β, CKβ ; cytidine triphosphate, CTP ; pyrophosphate, PPi ; choline-phosphate cytidylyltransferase, Pcyt1 ; diacylglycerol, DAG ; cytidine diphosphate, CMP ; CDP-choline DAG choline phosphotransferase, CPT ; phosphatidylcholine ceramidecholine phosphotransferase, PCP ; betaine homocysteine methyltransferase, BHMT ; vitamin B12, VitB12 ; tetrahydrofolate, THF ; 5-methyl tetrahydrofolate, Methyl-THF ; 5,10-methyl tetrahydrofolate, MTHF ; S-adenosylmethionine, SAM ; S-adenosylhomocysteine, SAH ; phosphatidylethanolamine, PEMT ; DNA methyltransferase, DNMT ; acetyl coenzyme A, Acetyl-CoA ; choline acetyltransferase, ChAT

Automatic matches of the figure's words to Homo sapiens gene names (unchecked): CHAT, BHMT, PEMT
Automatic matches of the figure's words to Mus musculus gene names (unchecked): Ctl1, Chat, Bhmt, thf, pcp, Pemt
